# EGLN1-SH3KBP1 complex

Organism: Homo sapiens
Source: CORUM
Cell line: HEK-293 cells; triple-negative breast cancer cell lines (MDA-MB-231; BT-549; Hs 578T).
Purification: anti bait coimmunoprecipitation; bimolecular fluorescence complementation
Reference: PMID 31142511

The prooncogenic adaptor protein CIN85 (SH3KBP1) is a novel inhibitory binding partner of prolyl hydroxylase PHD2 (EGLN1), responsible for the regulation of HIF-1alpha stability. Under normoxic conditions, PHD2 hydroxylates proline residues in HIF-1alpha to increase proteasomal degradation of HIF-1alpha.

Subunits (2):
- EGLN1 (egl-9 family hypoxia inducible factor 1): Egl nine homolog 1
- SH3KBP1 (SH3 domain containing kinase binding protein 1): SH3 domain-containing kinase-binding protein 1

Synonyms: CIN85-PHD2 complex
Functions: cytoplasm; regulation of proteasomal protein catabolic process; regulation of cellular response to hypoxia; regulation of hypoxia-inducible factor-1alpha signaling pathway
Disease: Interaction of CIN85 with PHD2 inhibits PHD2 activity and promotes HIF-1alpha stability and breast cancer malignancy.
